Ortholog: 5'-nucleotidase / UDP-sugar diphosphatase
KEGG ortholog K11751
Symbol: ushA
EC: 3.1.3.5, 3.6.1.45

[Reactions catalysed]
AMP + H2O <=> Adenosine + Orthophosphate (R00183)
CMP + H2O <=> Cytidine + Orthophosphate (R00511)
UMP + H2O <=> Uridine + Orthophosphate (R00963)
IMP + H2O <=> Inosine + Orthophosphate (R01126)
GMP + H2O <=> Guanosine + Orthophosphate (R01227)
dTMP + H2O <=> Thymidine + Orthophosphate (R01569)
dCMP + H2O <=> Deoxycytidine + Orthophosphate (R01664)
dGMP + H2O <=> Deoxyguanosine + Orthophosphate (R01968)
dAMP + H2O <=> Deoxyadenosine + Orthophosphate (R02088)
dUMP + H2O <=> Deoxyuridine + Orthophosphate (R02102)
Nicotinamide D-ribonucleotide + H2O <=> Nicotinamide-beta-riboside + Orthophosphate (R02323)
Xanthosine 5'-phosphate + H2O <=> Xanthosine + Orthophosphate (R02719)
Nicotinate D-ribonucleotide + H2O <=> Nicotinate D-ribonucleoside + Orthophosphate (R03346)
2'-Deoxyinosine 5'-phosphate + H2O <=> Deoxyinosine + Orthophosphate (R12958)

[Pathways]
Purine metabolism (map00230)
Pyrimidine metabolism (map00240)
Nicotinate and nicotinamide metabolism (map00760)
Metabolic pathways (map01100)
Biosynthesis of secondary metabolites (map01110)
Nucleotide metabolism (map01232)

[Modules]
Adenine ribonucleotide degradation, AMP => Urate (M00958)
Guanine ribonucleotide degradation, GMP => Urate (M00959)

[Functional classification]
Enzymes > 3. Hydrolases > 3.1  Acting on ester bonds > 3.1.3  Phosphoric-monoester hydrolases > 3.1.3.5  5'-nucleotidase
Enzymes > 3. Hydrolases > 3.6  Acting on acid anhydrides > 3.6.1  In phosphorus-containing anhydrides > 3.6.1.45  UDP-sugar diphosphatase

[Genes in model organisms]
Escherichia coli K-12 MG1655: ushA
Synechocystis sp. PCC 6803: slr0306

[Cross-references]
COG: COG0737
GO: 0008253 0008768

[References]
Burns DM and Beacham IR. Nucleotide sequence and transcriptional analysis of the E. coli ushA gene, encoding periplasmic UDP-sugar hydrolase (5'-nucleotidase): regulation of the ushA gene, and the signal sequence of its encoded protein product. Nucleic Acids Res 14:4325-42 (1986) PMID:3012467
